Organism: Escherichia coli (strain K12)

Member: Phosphatidylglycerol--prolipoprotein diacylglyceryl transferase, gene lgt (b2828), UniProt P60955, EC 2.5.1.145
  L-cysteinyl-[prolipoprotein] + a 1,2-diacyl-sn-glycero-3-phospho-(1'-sn-glycerol) = an S-1,2-diacyl-sn-glyceryl-L-cysteinyl-[prolipoprotein] + sn-glycerol 1-phosphate + H(+) [RHEA:56712] PMID:26729647, PMID:7896715, PMID:8051048
  Regulation: Inhibited by palmitate.
  Location: Cell inner membrane; Multi-pass membrane protein
  Evidence for the pathway: experimental (PMID:26729647, PMID:7896715, PMID:8051048)

Pathway: lipoprotein biosynthesis (diacylglyceryl transfer) (protein modification) in Escherichia coli (strain K12).
